glutamate removal from folates

Organism: Arabidopsis thaliana
Source: AraCyc PMN 17

Identifier: PWY-2161B
Pathway class: Folate Biosynthesis
References: PMID 11145267, 11501996, 405403, 6547136, 2174100

Summary:
Supporting evidence for this pathway in Arabidopsis thaliana col: This pathway is on the list of Accept-If-Predicted Pathways (AIPP) generated for the COMET project, which includes pathways that are present widely throughout the plant kingdom. The AIPP list contains pathways that are automatically accepted if they are predicted for any plant species database. However, AIPP pathways are not automatically imported into databases if they are not predicted by the Pathologic program. Summary from MetaCyc: General Background Folates are required in a variety of reactions (known as one-carbon metabolism) in both bacterial and mammalian tissues, where they act as carriers of one-carbon units in various oxidation states. These one-carbon units are utilized in the biosynthesis of various cellular components, including glycine, methionine, formylmethionine, thymidylate, pantothenate and purine nucleotides. During folate biosynthesis the enzyme EC 6.3.2.12, adds an L-glutamate residue to 7,8-dihydropteroate, resulting in 7,8-dihydrofolate monoglutamate, also known as H2PteGlu1. This molecule in turn is reduced by dihydrofolate reductase to 5,6,7,8-tetrahydrofolate (tetrahydrofolate, H4PteGlu1, or THF) (see superpathway of tetrahydrofolate biosynthesis and salvage). THF can then be converted to several other folate molecules [PMID 11501996] (see folate transformations I). However, most folate molecules are further modified in cells by successive additions of L-glutamate residues, forming folate polyglutamates (or folylpoly-γ-glutamates) (see folate polyglutamylation). Most of the glutamate residues are added by γ-carboxy-linked polyglutamylation via an amide linkage to the γ-carboxylate group of the folate or folate derivative. Since these isopeptide bonds are different from the more common α-carboxyl-linked amide bonds, they are not hydrolyzed by most peptidases or proteases. About This Pathway As vertebrates are not able to synthesize folate in vivo, they are absolutely dependent on nutritional sources, making folate a vitamin. Food folates exist mainly as the polyglutamylated forms N5-methyl-tetrahydrofolate (N5-methyl-H4PteGlun) and N10-formyl-tetrahydrofolate (N10-formyl-H4PteGlun) [PMID 405403]. In animals, during the absorption of food folates, which are usually polyglutamylated, the folate derivatives are hydrolyzed to a mono-glutamate level prior to transport by the enzyme EC 3.4.19.9. The monoglutamylated forms are then metabolized within the enterocyte into 5-methyltetrahydropteroyl mono-L-glutamate. This monoglutamyl folate coenzyme is the plasma form of the vitamin [PMID 13906633, 2736319], and is transported to peripheral tissues where it is demethylated by the vitamin B12-dependent EC 2.1.1.13, to monoglutamyl tetrahydrofolate (H4PteGlu1). γ-Glutamyl hydrolases were characterized from multiple sources, and exhibit either endo- or exopeptidase activity, depending on the organism and tissue of origin [PMID 6547136]. In mammals they are often lysosomal with an acidic pH optimum [PMID 2174100]. The enzyme is often sulfhydryl and zinc dependent [PMID 2867095, 2341911], may be heavily glycosylated [PMID 1150668, 8343522], and has molecular mass between 50 and 150 kDa.

Reaction steps:
1. a tetrahydrofolate + n-1 H2O => 5,6,7,8-tetrahydrofolate + n-1 L-glutamate (EC 3.4.19.9; RXN-3741)
   enzyme: folate gamma-glutamyl hydrolase, encoded by AT1G78670
   enzyme: gamma-glutamyl hydrolase, encoded by GGH1 (AT1G78660.1)

Genes (3): GGH3, GGH1, GGH2
